One subsystem of iNRG857_1313, a genome-scale metabolic model of Escherichia coli O83:H1 str. NRG 857C: 1 reaction and 4 genes.

1. Phenylacetic acid transport via outer membrane porin
   Phenylacetic acid [extracellular space] ⇌ Phenylacetic acid [periplasm]
   Genes: NRG857_01310 or NRG857_04245 or NRG857_06915 or NRG857_11240

Subsystem: Aromatic Acid Breakdown